A mathematical model

Component x1
  values: x1 = 10.0607 cell
  d(x1)/dtime = alpha1 * x1^g11 * x2^g21 - beta1 * x1
Component x2
  values: x2 = 212.132 cell
  d(x2)/dtime = alpha2 * x1^g12 * x2^g22 - beta2 * x2
Component z
  values: z = 100 percent
  d(z)/dtime = k2 * y2 - k1 * y1
Component y1
  y1 = {x1 - x1_bar if x1 > x1_bar; otherwise 0}
Component y2
  y2 = {x2 - x2_bar if x2 > x2_bar; otherwise 0}
Component x1_bar
  x1_bar = (beta1 / alpha1)^((1 - g22) / gamma) * (beta2 / alpha2)^(g21 / gamma)
Component x2_bar
  x2_bar = (beta1 / alpha1)^(g12 / gamma) * (beta2 / alpha2)^((1 - g11) / gamma)
Component model_parameters
  values: alpha1 = 3 flux, beta1 = 0.2 first order rate constant, alpha2 = 4 first order rate constant, beta2 = 0.02 first order rate constant, k1 = 0.093 percent per cell per day, k2 = 0.0008 percent per cell per day, g11 = 1.1, g21 = -0.5, g12 = 1, g22 = 0
  gamma = g12 * g21 - (1 - g11) * (1 - g22)

This is Mathematical model predicts a critical role for osteoclast autocrine regulation in the control of bone remodeling (CellML model, repository ModelEngineering/ExplorerSB).

Publication: PMID 14499354

This CellML model runs in both OpenCell and COR to recreate the published results (the oscillating model in figure 3). The parameter values have been set to those in the legend of figure 3. Note there appears to be a typographical error in equation A2 in the published paper: 1-(g11/gamma) has been changed to (1-g11)gamma to be consistent with equations A1 and A3.
ABSTRACT: Bone remodeling occurs asynchronously at multiple sites in the adult skeleton and involves resorption by osteoclasts, followed by formation of new bone by osteoblasts. Disruptions in bone remodeling contribute to the pathogenesis of disorders such as osteoporosis, osteoarthritis, and Paget's disease. Interactions among cells of osteoblast and osteoclast lineages are critical in the regulation of bone remodeling. We constructed a mathematical model of autocrine and paracrine interactions among osteoblasts and osteoclasts that allowed us to calculate cell population dynamics and changes in bone mass at a discrete site of bone remodeling. The model predicted different modes of dynamic behavior: a single remodeling cycle in response to an external stimulus, a series of internally regulated cycles of bone remodeling, or unstable behavior similar to pathological bone remodeling in Paget's disease. Parametric analysis demonstrated that the mode of dynamic behavior in the system depends strongly on the regulation of osteoclasts by autocrine factors, such as transforming growth factor beta. Moreover, simulations demonstrated that nonlinear dynamics of the system may explain the differing effects of immunosuppressants on bone remodeling in vitro and in vivo. In conclusion, the mathematical model revealed that interactions among osteoblasts and osteoclasts result in complex, nonlinear system behavior, which cannot be deduced from studies of each cell type alone. The model will be useful in future studies assessing the impact of cytokines, growth factors, and potential therapies on the overall process of remodeling in normal bone and in pathological conditions such as osteoporosis and Paget's disease.
The original paper reference is cited below:
Mathematical model predicts a critical role for osteoclast autocrine regulation in the control of bone remodeling, Komarova SV, Smith RJ, Dixon SJ, Sims SM, Wahl LM, 2003, Bone, 33, 206-215. PubMed ID: 14499354